MNXR161709: Phospholipid: diacylglycerol acyltransferase (14:0/20:5(5Z,8Z,11Z,14Z,17Z)/16:0)

Reaction: 1,2-Diacyl-sn-glycerol(14:0/20:5(5Z,8Z,11Z,14Z,17Z)) (MNXM1091508) + Phosphatidylcholine(16:0/16:0) (MNXM1093717) = 1-16:0-2-lysophosphatidylcholine (MNXM1091649) + Triacylglycerol (14:0/20:5(5Z,8Z,11Z,14Z,17Z)/16:0) (MNXM1094163)
Not balanced or not checked.
Compounds:
- 1,2-Diacyl-sn-glycerol(14:0/20:5(5Z,8Z,11Z,14Z,17Z)) (MNXM1091508; biggM:12dgr140205n3)
- Phosphatidylcholine(16:0/16:0) (MNXM1093717; biggM:pc160)
- 1-16:0-2-lysophosphatidylcholine (MNXM1091649; biggM:1agpc160)
- Triacylglycerol (14:0/20:5(5Z,8Z,11Z,14Z,17Z)/16:0) (MNXM1094163; biggM:tag140205n3160)

The same reaction in each source database:
- BiGG PLDAGAT_MYRS_EPA_PALM_PC_2_c (Phospholipid: diacylglycerol acyltransferase (14:0/20:5(5Z,8Z,11Z,14Z,17Z)/16:0)): 1-16:0-2-lysophosphatidylcholine + Triacylglycerol (14:0/20:5(5Z,8Z,11Z,14Z,17Z)/16:0) = 1,2-Diacyl-sn-glycerol(14:0/20:5(5Z,8Z,11Z,14Z,17Z)) + Phosphatidylcholine(16:0/16:0)
